Possible Homo sapiens genes, matched automatically to the figure's text: SMAD2, SMAD3, SMAD4

Caption: Cancer cells secrete activin A, which activates skin fibroblasts through SMAD2/3 pathway and mDia2 upregulation. mDia2 interacts with p53 to reduce nuclear p53 and therefore promotes CAF marker expression. In turn, activin A‐activated fibroblasts support cancer cell survival, proliferation and migration.
Paper: Cancer‐associated fibroblasts: activin A adds another string to their bow. Remi Samain, et al. EMBO Mol Med. 2020 Apr 7;12(4):e12102. PMC7136955, F1
Pathway figure: Cancer‐associated fibroblasts: activin A adds another string to their bow
